Caption: Engineering a genetically encoded, reversible light-controlled signaling system. (A) The Cdc42-WASP interaction is normally controlled by nucleotide exchange and hydrolysis. (B) Cellular control can be overridden by fusing Cdc42 and WASP to PhyB and Pif3N, respectively, rendering WASP activity sensitive to light.
Paper: Genetically encoded photoswitching of actin assembly through the Cdc42-WASP-Arp2/3 complex pathway. Daisy W. Leung, et al. Proc Natl Acad Sci U S A. 2008 Sep 2;105(35):12797-12802. PMC2525560, F1
Pathway figure: Engineering a genetically encoded, reversible light-controlled signaling system
